Organism: Homo sapiens
Source: CORUM
Cell line: seminal plasma
Purification: molecular sieving
Reference: PMID 18563756

Subunits (2):
- PIP (prolactin induced protein): Prolactin-inducible protein
- AZGP1 (alpha-2-glycoprotein 1, zinc-binding): Zinc-alpha-2-glycoprotein

Complex: ZAG-PIP complex
Fluorescence analysis reveals that complexes have similar binding affinities as native ZAG, for their proposed ligands like arachidonic acid, polyethylene glycol and synthetic peptide.
Synonyms: AZGP1-PIP complex
Functions: arachidonate binding
Disease: Both proteins are reported to be androgen regulated and considered as a prognostic marker for prostate and breast carcinomas.
